Methylglyoxal degradation in Bradyrhizobium diazoefficiens (strain JCM 10833 / BCRC 13528 / IAM 13628 / NBRC 14792 / USDA 110)

Class: Secondary metabolite metabolism

Sub-pathway: (R)-lactate from methylglyoxal
Step 2 of 2: Hydroxyacylglutathione hydrolase, gene gloB (blr0222), UniProt Q89XT5, EC 3.1.2.6
  an S-(2-hydroxyacyl)glutathione + H2O = a 2-hydroxy carboxylate + glutathione + H(+) [RHEA:21864]
  Cofactors: Zn(2+)
  Evidence for the pathway: by sequence model
